Candidate Homo sapiens genes, from OCR of the figure and alias matching: PTPRF, CADM1, ACIN1, ABL1

Caption: Pathway analysis of GSEA-defined classifying genes. The 258 genes used for model building were mapped to KEGG pathways and GO biological processes, and the network created from these functional groups was then viewed. The network is color coded by the KEGG and GO terms and the TNBC subtype associated with the genes are designated by the shape of the network nodes
Paper: Generation of an algorithm based on minimal gene sets to clinically subtype triple negative breast cancer patients. Brian Z. Ring, et al. BMC Cancer. 2016;16:143. PMC4763445, F2
Pathway figure: Pathway analysis of GSEA-defined classifying genes
